MNXR206076: reaction in the MetaNetX namespace

Reaction: (6S)-5,6,7,8-tetrahydrofolate (MNXM1103936) + 2 H(+) (MNXM1) + L-methionine (MNXM738804) = L-homocysteine (MNXM123) + 5-methyltetrahydrofolic acid (MNXM1363962)
Mass and charge balanced.
Compounds:
- (6S)-5,6,7,8-tetrahydrofolate (MNXM1103936; chebi:57453), C19H21N7O6, charge -2, SMILES NC1=NC2=C(N[C@@H](CNC3=CC=C(C(=O)N[C@@H](CCC(=O)[O-])C(=O)[O-])C=C3)CN2)C(=O)N1
- H(+) (MNXM1; mnx:PROTON), H, charge 1, SMILES [H+]
- L-methionine (MNXM738804; chebi:57844), C5H11NO2S, charge 0, SMILES CSCC[C@H]([NH3+])C(=O)[O-]
- L-homocysteine (MNXM123; chebi:58199), C4H9NO2S, charge 0, SMILES [NH3+][C@@H](CCS)C(=O)[O-]
- 5-methyltetrahydrofolic acid (MNXM1363962; chebi:15641), C20H25N7O6, charge 0, SMILES CN1C2=C(N=C(N)NC2=O)NCC1CNC1=CC=C(C(=O)N[C@@H](CCC(=O)O)C(=O)O)C=C1

The same reaction in each source database:
- VMH METS: 5-Methyltetrahydrofolate + L-homocysteine => h + L-methionine + 5,6,7,8-Tetrahydrofolate
- VMH METSr: 5-Methyltetrahydrofolate + L-homocysteine => h + L-methionine + 5,6,7,8-Tetrahydrofolate
